Hydroxymethylglutaryl-CoA synthase, mitochondrial (gene HMGCS2, UniProt P54869, HMDBP13609); also called HMG-CoA synthase, 3-hydroxy-3-methylglutaryl coenzyme A synthase

Organism: Mus musculus
EC: 2.3.3.10
Specific function: Catalyzes the first irreversible step in ketogenesis, condensing acetyl-CoA to acetoacetyl-CoA to form HMG-CoA, which is converted by HMG-CoA reductase (HMGCR) into mevalonate.
Domains: HMG_CoA_synt_C (PF08540), HMG_CoA_synt_N (PF01154)

Reactions
reaction R01978 (experimental data)

Associated metabolites
HMG-CoA

Pathways
(R)-mevalonate biosynthesis; Butanoate metabolism (map00650); PPAR signaling pathway (map03320); Terpenoid backbone biosynthesis (map00900); Valine, leucine and isoleucine degradation (map00280)

Gene Ontology
Biological process: farnesyl diphosphate biosynthetic process, mevalonate pathway; acetyl-CoA metabolic process; cholesterol biosynthetic process; ketone body biosynthetic process
Cellular component: mitochondrial inner membrane; mitochondrion; mitochondrial matrix
Molecular function: hydroxymethylglutaryl-CoA synthase activity; identical protein binding

References
PMID 15489334, PMID 7851882, PMID 16141072, PMID 21183079, PMID 23806337, PMID 23576753, PMID 17208939, PMID 24315375